Organism: Mus musculus
Source: TRRUST v2
Content: regulatory links found by sentence-based text mining and checked by hand

Activated targets (19):
- Cebpd (CCAAT/enhancer binding protein delta): PMID 15930175
- Socs3 (suppressor of cytokine signaling 3): PMID 10359822
- Gbp2 (guanylate binding protein 2): PMID 17293456
- Ifnb1 (interferon beta 1, fibroblast): PMID 18322222
- Trp53 (transformation related protein 53): PMID 14602726
- Tbx21 (T-box 21): PMID 11752460, 22438254
- Upp1 (uridine phosphorylase 1): PMID 20544543
- Nos2 (nitric oxide synthase 2, inducible): PMID 10586055, 11870615, 12162464, 12417260, 12667213, 8995425, 17689680, 18274639, 18656624
- Mt1 (metallothionein 1): PMID 9854025
- Cfb (complement factor B): PMID 11745388
- Irf1 (interferon regulatory factor 1): PMID 11870615
- Socs1 (suppressor of cytokine signaling 1): PMID 12438448
- Rc3h1 (RING CCCH (C3H) domains 1): PMID 25062971
- Ciita (class II transactivator): PMID 11464288, 9491997
- Cd36 (CD36 molecule): PMID 17533179
- Gfi1 (growth factor independent 1 transcription repressor): PMID 19505891
- Fcgr1 (Fc receptor, IgG, high affinity I): PMID 12130529, 14734612
- Pdcd1 (programmed cell death 1): PMID 18771758
- Irf7 (interferon regulatory factor 7): PMID 12768031

Repressed targets (2):
- Il6 (interleukin 6): PMID 19703987
- Mdm2 (MDM2 proto-oncogene): PMID 14602726

Targets reported both ways (1):
- Cxcl10 (C-X-C motif chemokine ligand 10): PMID 15006601, 22022583, 16709871

Targets, direction not stated (12):
- App (amyloid beta precursor protein): PMID 9841227
- Bace1 (beta-site APP cleaving enzyme 1): PMID 18341989
- Cd40 (CD40 antigen): PMID 20006573
- Cxcl9 (C-X-C motif chemokine ligand 9): PMID 16709871
- Duox2 (dual oxidase 2): PMID 23296709
- Egr1 (early growth response 1): PMID 16951379
- Ifng (interferon gamma): PMID 12130529
- Il27 (interleukin 27): PMID 18292493
- Irf9 (interferon regulatory factor 9): PMID 8990168
- Pou3f1 (POU domain, class 3, transcription factor 1): PMID 20687925
- Pparg (peroxisome proliferator activated receptor gamma): PMID 15339920
- Runx2 (runt related transcription factor 2): PMID 12923053

Transcription factor: Stat1 (signal transducer and activator of transcription 1)
